4alpha-Methylzymosterol-4-carboxylate (cpd14544) in ModelSEED biochemistry

formula C29H45O3, charge -1, mass 441.0; SMILES CC(C)=CCC[C@@H](C)[C@H]1CC[C@H]2C3=C(CC[C@]12C)[C@@]1(C)CC[C@H](O)[C@@](C)(C(=O)[O-])[C@@H]1CC3; InChIKey MYWAIWDQTCHPTH-LJAIZBFVSA-M

Synonyms: (3beta,4alpha,5alpha)-3-hydroxy-4-methylcholesta-8,24-diene-4-carboxylate; 3beta-hydroxy-4-methyl-5alpha-cholesta-8,24-diene-4alpha-carboxylate; 4alpha-Carboxy-4beta-methyl-5alpha-cholesta-8,24-dien-3beta-ol; 4alpha-carboxy-4beta-methyl-5alpha-cholesta-8,24-dien-3beta-ol; 4alpha-carboxylato-4beta-methyl-zymosterol; 4beta-methyl-4alpha-carboxy-cholesta-8,24-dien-3beta-ol; 4beta-methylzymosterol-4alpha-carboxylate; 4beta-methylzymosterol-4alpha-carboxylate(1-)

KEGG C15808; MetaCyc CPD-4577; ChEBI 64925; BiGG 4mzym_int1

Formed in:
- NADPH + CO2 + H+ + 14-Demethyllanosterol => H2O + NADP + 4alpha-Methylzymosterol-4-carboxylate (rxn07340, EC 1.14.13.72)
- 3 NADPH + 3 O2 + 2 H+ + 14-Demethyllanosterol => 4 H2O + 3 NADP + 4alpha-Methylzymosterol-4-carboxylate (rxn11683, EC 1.14.13.72)
- O2 + 4alpha-formyl-4beta-methyl-5alpha-cholesta-8,24-dien-3beta-ol + NADH-P-OR-NOP <=> H2O + 4alpha-Methylzymosterol-4-carboxylate + NAD-P-OR-NOP (rxn26917, EC 1.14.13.72)
- NADPH + O2 + 4alpha-formyl-4beta-methyl-5alpha-cholesta-8,24-dien-3beta-ol => H2O + NADP + 4alpha-Methylzymosterol-4-carboxylate (rxn26918, EC 1.14.13.72)
- NADH + O2 + 4alpha-formyl-4beta-methyl-5alpha-cholesta-8,24-dien-3beta-ol => H2O + NAD + 4alpha-Methylzymosterol-4-carboxylate (rxn31038, EC 1.14.13.72)
- 2 NADPH + 3 O2 + 2 14-Demethyllanosterol => 2 H2O + 2 NADP + 4 H+ + 2 4alpha-Methylzymosterol-4-carboxylate (rxn31522)
- 3 O2 + 2 H+ + 14-Demethyllanosterol + 3 NADH-P-OR-NOP <=> 4 H2O + 4alpha-Methylzymosterol-4-carboxylate + 3 NAD-P-OR-NOP (rxn37757, EC 1.14.13.72)
- 3 NADH + 3 O2 + 2 H+ + 14-Demethyllanosterol => 4 H2O + 3 NAD + 4alpha-Methylzymosterol-4-carboxylate (rxn37758, EC 1.14.13.72)
- 3 O2 + 5 H+ + 14-Demethyllanosterol + 6 FERROCYTOCHROME-B5 <=> 4 H2O + 4alpha-Methylzymosterol-4-carboxylate + 6 FERRICYTOCHROME-B5 (rxn40582)
- O2 + H+ + 4alpha-formyl-4beta-methyl-5alpha-cholesta-8,24-dien-3beta-ol + 2 FERROCYTOCHROME-B5 <=> H2O + 4alpha-Methylzymosterol-4-carboxylate + 2 FERRICYTOCHROME-B5 (rxn43309)
- O2 + H+ + 4alpha-formyl-4beta-methyl-5alpha-cholesta-8,24-dien-3beta-ol + 2 Fe(II)-[cytochrome b5] <=> H2O + 4alpha-Methylzymosterol-4-carboxylate + 2 Fe(III)-[cytochrome b5] (rxn52398)
- 3 O2 + 5 H+ + 14-Demethyllanosterol + 6 Fe(II)-[cytochrome b5] <=> 4 H2O + 4alpha-Methylzymosterol-4-carboxylate + 6 Fe(III)-[cytochrome b5] (rxn53853)
Consumed in:
- NADP + 4alpha-Methylzymosterol-4-carboxylate <=> NADPH + CO2 + 3-Keto-4-methylzymosterol (rxn07325, EC 1.1.1.170)
- 4alpha-Methylzymosterol-4-carboxylate + NAD-P-OR-NOP <=> CO2 + 3-Keto-4-methylzymosterol + NADH-P-OR-NOP (rxn26926, EC 1.1.1.170)
- NAD + 4alpha-Methylzymosterol-4-carboxylate <=> NADH + CO2 + 3-Keto-4-methylzymosterol (rxn26927, EC 1.1.1.170)
- 4alpha-Methylzymosterol-4-carboxylate => CO2 + H+ + 3-Keto-4-methylzymosterol (rxn28841)
- NADP + 4alpha-Methylzymosterol-4-carboxylate <=> NADPH + CO2 + 3-dehydro-4-methylzymosterol (rxn50188)
- NAD + 4alpha-Methylzymosterol-4-carboxylate <=> NADH + CO2 + 3-dehydro-4-methylzymosterol (rxn52412)